mono-n-hexyl phthalate
Homo sapiens, Comparative Toxicogenomics Database, MeSH C049841

Mono-n-hexyl phthalate binds to protein:
- PPARA, PPARD, PPARG (PMID 23843199)

Mono-n-hexyl phthalate results in increased activity of protein:
- HSF1 (PMID 34170685)
